Organism: Mus musculus
Source: CORUM
Cell line: Bone marrow mononuclear cells from mice.
Purification: cosedimentation through density gradients; blue native page
Reference: PMID 20200353

Subunits (4):
- Kit (Kit proto-oncogene receptor tyrosine kinase): Mast/stem cell growth factor receptor Kit
- Il1rap (interleukin 1 receptor accessory protein): Interleukin-1 receptor accessory protein
- Il1rl1 (interleukin 1 receptor-like 1): Interleukin-1 receptor-like 1
- Myd88 (myeloid differentiation primary response gene 88): Myeloid differentiation primary response protein MyD88

Complex: Il1rap-Il1rl1-Kit-Myd88 complex
The Il1rap-Il1rl1-Kit-Myd88 complex is SCF-induced (stem cell factor) has a molecular mass of approximately 1000 kDa.
Synonyms: IL-33R-IL-1RAcP-c-Kit-MyD88 complex
